Molybdopterin biosynthesis in Ruthia magnifica subsp. Calyptogena magnifica

Class: Cofactor biosynthesis

Member: Cyclic pyranopterin monophosphate synthase, gene moaC (Rmag_0692), UniProt A1AWX5, EC 4.6.1.17
  (8S)-3',8-cyclo-7,8-dihydroguanosine 5'-triphosphate = cyclic pyranopterin phosphate + diphosphate [RHEA:49580]
  Function: Catalyzes the conversion of (8S)-3',8-cyclo-7,8-dihydroguanosine 5'-triphosphate to cyclic pyranopterin monophosphate (cPMP).
  Evidence for the pathway: by sequence model
